Caption: Schematic diagram of betalain biosynthetic pathways based on [101,105]. CYP450 = cytochrome P450
Paper: Microbial Pigments: Major Groups and Industrial Applications. João Vitor de Oliveira Barreto, et al. Microorganisms. 2023 Dec;11(12). PMC10745774, F10
Pathway figure: Betalain biosynthetic pathways based on [101,105]
